Hydrocortisone
Perca flavescens, Comparative Toxicogenomics Database, MeSH D006854

Interactions in context:
- Cadmium inhibits the reaction [POMC protein results in increased secretion of Hydrocortisone] (PMID 15019247)
- POMC protein results in increased secretion of Hydrocortisone (PMID 15019247)
